# SCF E3 ubiquitin ligase complex, FBXO43 variant
Organism: Homo sapiens
Complex Portal accession: CPX-8002
Also called: SCF-FBXO43 complex; CRL1-FBXO43 complex; SCF-FBX43 complex
Assembly: Heterotetramer

E3 ubiquitin ligase which catalyzes the transfer of ubiquitin from an E2 enzyme to a substrate bound to a substrate receptor by promoting the formation of an isopeptide bond between the Ub carboxy-terminus and specific lysine side chains on the substrate. SCF-FBXO43 target proteins include the cyclin CCND1 (P24385), promoting its stability by polyubiquitination.

Properties: The cullin protein (CUL1) acts as an assembly factor that provides a scaffold for assembly of a RING box-domain protein (RBX1), the adaptor protein (SKP1) and a substrate receptor. CUL1 consists of an N-terminal helical region that adopts a long stalk-like structure and binds the SKP1-F box protein, and a C-terminal globular domain that binds RBX1. CUL1 binds the SKP1-F box protein complex through the N-terminal portion of its first cullin repeat interacting with both SKP1 and the F-box motif

Gene Ontology: SCF ubiquitin ligase complex (GO:0019005); SCF-dependent proteasomal ubiquitin-dependent protein catabolic process (GO:0031146); ubiquitin binding (GO:0043130); ubiquitin protein ligase activity (GO:0061630)

Components:
- RBX1 (E3 ubiquitin-protein ligase RBX1, UniProt P62877), 1 copy
- SKP1 (S-phase kinase-associated protein 1, UniProt P63208), 1 copy
- CUL1 (Cullin-1, UniProt Q13616), 1 copy
- FBXO43 (F-box only protein 43, UniProt Q4G163), 1 copy

EC: 2.3.2.32
PDB structures: 1LDJ
Evidence: biological system reconstruction evidence based on inference from background scientific knowledge used in manual assertion (ECO:0005547)
References: PMID 34445249, PMID 15520277, PMID 36937431